Organism: Homo sapiens

Regulation collected from pathway and interaction resources:
1. MAP3K14 (Mitogen-activated protein kinase kinase kinase 14) acts on [this gene product] [CancerCellMap, HPRD, NetPath, PhosphoPoint, SPIKE, Wang; PMID 14743216, 17145710]
2. EIF6 (Eukaryotic translation initiation factor 6) activates [this gene product] [HPRD, SPIKE, Wang; PMID 16169070]
3. MDM2 (E3 ubiquitin-protein ligase Mdm2) inhibits [this gene product] [SIGNOR; PMID 24174547]
4. Signalling regulators without a cited paper, each activates [this gene product]: EIF5B [Wang]
5. MYC (Myc proto-oncogene protein) induces transcription of [this gene product] [IntAct, TFactS, DoRothEA confidence A; PMID 11085504, 14519204]
6. E2F4 (Transcription factor E2F4) regulates transcription of [this gene product] [HTRIdb; PMID 17531812]
7. Binding partners, no direction known: FGF2 [HPRD, Lit-BM-17; PMID 9826564]; NFKB2 [CancerCellMap, HPRD, NetPath, SPIKE, Wang; PMID 14743216, 17145710]; RPL11 [HINT, Wang; PMID 33961781, 35271311]; RPL14 [HINT, Wang; PMID 23636399, 25901680, 25957688, 27665925, 29143818, 31080011, 31160784, 32268098, 32601485, 32669547, 32680882, 32687489, 33009412, 33479117, 33961781, 35674491, 36259929, 36302773, 36909531, 37020024, 37410842, 37491604, 37992713, 38227611, 38383785, 38383789]; RPL18A [HINT, Wang; PMID 38383785]; RPL28 [HINT, Wang; PMID 23636399, 25901680, 25957688, 27665925, 29143818, 31080011, 31160784, 32268098, 32601485, 32669547, 32680882, 32687489, 33009412, 33479117, 35674491, 36259929, 36302773, 36909531, 37020024, 37410842, 37491604, 37992713, 38227611, 38383785, 38383789]; RPL29 [HINT, HPRD, Wang; PMID 29143818, 31080011, 31160784, 32601485, 32669547, 32680882, 32687489, 33009412, 35674491, 36259929, 36909531, 37020024, 37410842, 37491604, 37992713, 38227611, 38383785, 6468376]; RPL4 [HINT, Wang; PMID 23636399, 25901680, 25957688, 27665925, 29143818, 31080011, 31160784, 32268098, 32601485, 32669547, 32680882, 32687489, 33009412, 33479117, 33961781, 35674491, 36259929, 36302773, 36909531, 37020024, 37410842, 37491604, 37992713, 38227611, 38383785, 38383789]; RPL7 [HINT, Wang; PMID 23636399, 25901680, 27665925, 29143818, 31080011, 32268098, 32601485, 32669547, 32680882, 32687489, 33009412, 37020024, 37410842, 37491604, 37992713, 38227611, 38383785]; STAU1 [HPRD, InnateDB, SPIKE; PMID 15121898, 16049941, 17145710]

Intercellular roles and location: intracellular, transmembrane
NetPath pathways: Tumor necrosis factor (TNF) alpha

Target: RPL6
Identifier: Q02878
Protein name: Large ribosomal subunit protein eL6